Mir715 (MGI:MGI:3629941)
GO-CAM causal activity model. Organism: Mus musculus.

Annotated activities:
- MGI:3629941 acts causally upstream of or within cellular response to leukemia inhibitory factor [PMID 20439489]